Alternate form of necroptosis following MLKL localization to the mitochondrial membrane, leading to activation of the cGAS-STING pathway (Human).
Organism: Homo sapiens
Type: Gene Ontology causal activity model

Activities:
1. signaling adaptor activity, enabled by STING1 [direct assay: PMID 25636800]
   input: IRF3 [PMID 25636800]; TBK1 [PMID 25636800]
   occurs in: endoplasmic reticulum-Golgi intermediate compartment membrane [PMID 32690950]
   part of: cGAS/STING signaling pathway [PMID 25636800]
   small-molecule activator (+): 2'-3'-cGAMP(2-)
   directly positively regulates (+) step 2 (TBK1 protein serine/threonine kinase activity) [direct assay: PMID 25636800]
2. protein serine/threonine kinase activity, enabled by TBK1 [direct assay: PMID 25636800]
   input: IRF3 [PMID 25636800]
   occurs in: cytosol [PMID 21813773]
   part of: positive regulation of type I interferon production [PMID 25636800]
   indirectly positively regulates (+) step 3 (IRF3 DNA-binding transcription factor activity) [direct assay: PMID 25636800]
3. DNA-binding transcription factor activity, enabled by IRF3 [direct assay: PMID 8524823]
   input: IFNB1 [GO_REF:0000024]
   occurs in: chromatin [PMID 8524823]
   part of: activation of innate immune response [PMID 36755096]
4. protein serine/threonine kinase activity, enabled by RIPK1 [direct assay: PMID 22817896]
   input: RIPK3 [PMID 22817896]
   occurs in: cytoplasm [GO_REF:0000024]
   part of: necroptotic signaling pathway [PMID 22817896]
   directly positively regulates (+) step 5 (RIPK3 protein serine/threonine kinase activity) [direct assay: PMID 22817896]
5. protein serine/threonine kinase activity, enabled by RIPK3 [direct assay: PMID 37884510]
   input: MLKL [PMID 37884510]
   occurs in: cytosol [PMID 22265413]
   part of: necroptotic signaling pathway [PMID 37884510]
   directly positively regulates (+) step 6 (MLKL wide pore channel activity) [direct assay: PMID 37884510]
6. wide pore channel activity, enabled by MLKL [direct assay: PMID 24703947]
   occurs in: mitochondrial membrane [GO_REF:0000024]
   part of: execution phase of necroptosis [PMID 24703947]
   indirectly positively regulates (+) step 7 (CGAS 2',3'-cyclic GMP-AMP synthase activity) [direct assay: PMID 24703947]
7. 2',3'-cyclic GMP-AMP synthase activity, enabled by CGAS [direct assay: PMID 32911482, PMID 32912999]
   occurs in: cytosol [PMID 31544964]
   output: 2'-3'-cGAMP(2-) [PMID 32911482]
   part of: cGAS/STING signaling pathway [PMID 32911482, PMID 32912999]

Gene products: CGAS, IFNB1, IRF3, MLKL, RIPK1, RIPK3, STING1, TBK1